AMP biosynthesis via salvage pathway in Staphylococcus aureus (strain bovine RF122 / ET3-1)

Class: Purine metabolism

Sub-pathway: AMP from adenine
Step 1 of 1: Adenine phosphoribosyltransferase, gene apt (SAB1504c), UniProt Q2YT95, EC 2.4.2.7
  AMP + diphosphate = 5-phospho-alpha-D-ribose 1-diphosphate + adenine [RHEA:16609]
  Location: Cytoplasm
  Function: Catalyzes a salvage reaction resulting in the formation of AMP, that is energically less costly than de novo synthesis.
  Evidence for the pathway: by sequence model
